D-alanine biosynthesis in Lactococcus lactis subsp. cremoris (strain SK11)

Class: Amino-acid biosynthesis

Sub-pathway: D-alanine from L-alanine
Step 1 of 1: Alanine racemase, gene alr (LACR_0910), UniProt Q030B4, EC 5.1.1.1
  L-alanine = D-alanine [RHEA:20249]
  Cofactors: pyridoxal 5'-phosphate
  Evidence for the pathway: by sequence model
